Piroxicam (part 2 of 2)
Homo sapiens, Comparative Toxicogenomics Database, MeSH D010894

- Cisplatin affects the reaction [Piroxicam results in decreased expression of HNRNPD mRNA] (PMID 21858171)
- [Piroxicam co-treated with Cisplatin] results in increased expression of HNRNPL mRNA (PMID 21858171)
- Cisplatin affects the reaction [Piroxicam results in decreased expression of HS2ST1 mRNA] (PMID 21858171)
- [Piroxicam co-treated with Cisplatin] results in increased expression of HSD17B11 mRNA (PMID 21858171)
- Cisplatin inhibits the reaction [Piroxicam results in increased expression of HSPA14 mRNA] (PMID 21858171)
- Cisplatin affects the reaction [Piroxicam results in decreased expression of HSPA1A mRNA] (PMID 21858171)
- Cisplatin promotes the reaction [Piroxicam results in decreased expression of HSPA1B mRNA] (PMID 21858171)
- [Piroxicam co-treated with Cisplatin] results in increased expression of HSPA4L mRNA (PMID 21858171)
- Cisplatin inhibits the reaction [Piroxicam results in increased expression of HSPE1 mRNA] (PMID 21858171)
- Cisplatin affects the reaction [Piroxicam results in decreased expression of INSIG1 mRNA] (PMID 21858171)
- Cisplatin affects the reaction [Piroxicam results in decreased expression of IPO7 mRNA] (PMID 21858171)
- [Piroxicam co-treated with Cisplatin] results in decreased expression of JAG2 mRNA (PMID 21858171)
- [Piroxicam co-treated with Cisplatin] results in increased expression of KCNMA1 mRNA (PMID 21858171)
- Cisplatin affects the reaction [Piroxicam results in decreased expression of KIF11 mRNA] (PMID 21858171)
- Cisplatin promotes the reaction [Piroxicam results in decreased expression of KIF14 mRNA] (PMID 21858171)
- Cisplatin inhibits the reaction [Piroxicam results in decreased expression of KIF20A mRNA] (PMID 21858171)
- [Piroxicam co-treated with Cisplatin] results in increased expression of KIF4A mRNA (PMID 21858171)
- [Piroxicam co-treated with Cisplatin] results in increased expression of KLF4 mRNA (PMID 21858171)
- [Piroxicam co-treated with Cisplatin] results in decreased expression of KLHL21 mRNA (PMID 21858171)
- Cisplatin affects the reaction [Piroxicam results in decreased expression of KPNA2 mRNA] (PMID 21858171)
- Cisplatin affects the reaction [Piroxicam results in decreased expression of KPNB1 mRNA] (PMID 21858171)
- Cisplatin inhibits the reaction [Piroxicam results in decreased expression of LAMC1 mRNA] (PMID 21858171)
- Cisplatin affects the reaction [Piroxicam results in increased expression of LBR mRNA] (PMID 21858171)
- Cisplatin inhibits the reaction [Piroxicam results in decreased expression of LDLR mRNA] (PMID 21858171)
- [Piroxicam co-treated with Cisplatin] results in decreased expression of LGALS3BP mRNA (PMID 21858171)
- [Piroxicam co-treated with Cisplatin] results in increased expression of LRBA mRNA (PMID 21858171)
- Cisplatin inhibits the reaction [Piroxicam results in decreased expression of MANF mRNA] (PMID 21858171)
- Cisplatin inhibits the reaction [Piroxicam results in decreased expression of MARS1 mRNA] (PMID 21858171)
- Cisplatin inhibits the reaction [Piroxicam results in decreased expression of MCM4 mRNA] (PMID 21858171)
- [Piroxicam co-treated with Cisplatin] results in decreased expression of MED27 mRNA (PMID 21858171)
- Cisplatin inhibits the reaction [Piroxicam results in decreased expression of MGAT2 mRNA] (PMID 21858171)
- Cisplatin inhibits the reaction [Piroxicam results in increased expression of MINK1 mRNA] (PMID 21858171)
- Cisplatin promotes the reaction [Piroxicam results in decreased expression of MIS18A mRNA] (PMID 21858171)
- Cisplatin inhibits the reaction [Piroxicam results in decreased expression of MYCBP mRNA] (PMID 21858171)
- Cisplatin inhibits the reaction [Piroxicam results in decreased expression of NBR1 mRNA] (PMID 21858171)
- Cisplatin inhibits the reaction [Piroxicam results in decreased expression of NCAPD3 mRNA] (PMID 21858171)
- Cisplatin inhibits the reaction [Piroxicam results in decreased expression of NCAPH mRNA] (PMID 21858171)
- Cisplatin affects the reaction [Piroxicam results in decreased expression of NDC80 mRNA] (PMID 21858171)
- [Piroxicam co-treated with Cisplatin] results in increased expression of NFATC3 mRNA (PMID 21858171)
- Cisplatin promotes the reaction [Piroxicam results in decreased expression of NFE2L1 mRNA] (PMID 21858171)
- [Piroxicam co-treated with Cisplatin] results in decreased expression of NISCH mRNA (PMID 21858171)
- Piroxicam inhibits the reaction [mibolerone results in increased expression of NKX3-1 mRNA] (PMID 10537180)
- Cisplatin inhibits the reaction [Piroxicam results in decreased expression of NLE1 mRNA] (PMID 21858171)
- [Piroxicam co-treated with Cisplatin] results in increased expression of NME7 mRNA (PMID 21858171)
- [Piroxicam co-treated with Cisplatin] results in decreased expression of NOL8 mRNA (PMID 21858171)
- Cisplatin affects the reaction [Piroxicam results in decreased expression of NPIPA1 mRNA] (PMID 21858171)
- [Piroxicam co-treated with Cisplatin] results in increased expression of NRP1 mRNA (PMID 21858171)
- Cisplatin affects the reaction [Piroxicam results in decreased expression of OGT mRNA] (PMID 21858171)
- Cisplatin affects the reaction [Piroxicam results in decreased expression of OPTN mRNA] (PMID 21858171)
- Cisplatin affects the reaction [Piroxicam results in decreased expression of PAFAH1B1 mRNA] (PMID 21858171)
- Cisplatin promotes the reaction [Piroxicam results in decreased expression of PBK mRNA] (PMID 21858171)
- Cisplatin promotes the reaction [Piroxicam results in decreased expression of PDSS1 mRNA] (PMID 21858171)
- Cisplatin affects the reaction [Piroxicam results in decreased expression of PGRMC2 mRNA] (PMID 21858171)
- Cisplatin promotes the reaction [Piroxicam results in decreased expression of PHGDH mRNA] (PMID 21858171)
- Cisplatin affects the reaction [Piroxicam results in decreased expression of PHLDA2 mRNA] (PMID 21858171)
- [Piroxicam co-treated with Cisplatin] results in increased expression of PINK1 mRNA (PMID 21858171)
- Cisplatin promotes the reaction [Piroxicam results in decreased expression of PLK4 mRNA] (PMID 21858171)
- Cisplatin promotes the reaction [Piroxicam results in decreased expression of PLS1 mRNA] (PMID 21858171)
- [Piroxicam co-treated with Cisplatin] results in increased expression of PLXNB2 mRNA (PMID 21858171)
- Cisplatin affects the reaction [Piroxicam results in decreased expression of PNN mRNA] (PMID 21858171)
- Cisplatin inhibits the reaction [Piroxicam results in increased expression of POLE2 mRNA] (PMID 21858171)
- [Piroxicam co-treated with Cisplatin] results in increased expression of PPM1B mRNA (PMID 21858171)
- Cisplatin inhibits the reaction [Piroxicam results in decreased expression of PPP1R15A mRNA] (PMID 21858171)
- [Piroxicam co-treated with Cisplatin] results in decreased expression of PPP3CA mRNA (PMID 21858171)
- Piroxicam inhibits the reaction [mibolerone results in increased expression of and results in increased secretion of PSA protein] (PMID 10537180)
- Cisplatin affects the reaction [Piroxicam results in decreased expression of PSAP mRNA] (PMID 21858171)
- Cisplatin promotes the reaction [Piroxicam results in decreased expression of PSMA2 mRNA] (PMID 21858171)
- Cisplatin affects the reaction [Piroxicam results in decreased expression of PSMD12 mRNA] (PMID 21858171)
- Piroxicam inhibits the reaction [Tetrachlorodibenzodioxin results in increased expression of PTGS2 mRNA] (PMID 19147701)
- [Piroxicam co-treated with Cisplatin] results in decreased expression of PTP4A1 mRNA (PMID 21858171)
- Cisplatin affects the reaction [Piroxicam results in decreased expression of PTP4A2 mRNA] (PMID 21858171)
- [Piroxicam co-treated with Cisplatin] results in decreased expression of PTX3 mRNA (PMID 21858171)
- [Piroxicam co-treated with Cisplatin] results in decreased expression of RAB2A mRNA (PMID 21858171)
- [Piroxicam co-treated with Cisplatin] results in decreased expression of RAB7A mRNA (PMID 21858171)
- [Piroxicam co-treated with Cisplatin] results in increased expression of RABEP1 mRNA (PMID 21858171)
- Cisplatin inhibits the reaction [Piroxicam results in increased expression of RACGAP1 mRNA] (PMID 21858171)
- Cisplatin promotes the reaction [Piroxicam results in decreased expression of RAD50 mRNA] (PMID 21858171)
- [Piroxicam co-treated with Cisplatin] results in decreased expression of RANBP2 mRNA (PMID 21858171)
- Cisplatin affects the reaction [Piroxicam results in decreased expression of RBM25 mRNA] (PMID 21858171)
- [Piroxicam co-treated with Cisplatin] results in increased expression of RBX1 mRNA (PMID 21858171)
- Cisplatin promotes the reaction [Piroxicam results in decreased expression of RDH11 mRNA] (PMID 21858171)
- Cisplatin inhibits the reaction [Piroxicam results in decreased expression of REEP5 mRNA] (PMID 21858171)
- [Piroxicam co-treated with Cisplatin] results in decreased expression of REXO4 mRNA (PMID 21858171)
- Cisplatin affects the reaction [Piroxicam results in decreased expression of RFC3 mRNA] (PMID 21858171)
- Cisplatin inhibits the reaction [Piroxicam results in decreased expression of RFC5 mRNA] (PMID 21858171)
- Cisplatin promotes the reaction [Piroxicam results in decreased expression of RGS4 mRNA] (PMID 21858171)
- [Piroxicam co-treated with Cisplatin] results in increased expression of RSU1 mRNA (PMID 21858171)
- Cisplatin inhibits the reaction [Piroxicam results in decreased expression of SARS1 mRNA] (PMID 21858171)
- [Piroxicam co-treated with Cisplatin] results in increased expression of SAT1 mRNA (PMID 21858171)
- [Piroxicam co-treated with Cisplatin] results in increased expression of SAV1 mRNA (PMID 21858171)
- [Piroxicam co-treated with Cisplatin] results in increased expression of SEC31A mRNA (PMID 21858171)
- [Piroxicam co-treated with Cisplatin] results in increased expression of SEPHS1 mRNA (PMID 21858171)
- [Piroxicam co-treated with Cisplatin] results in increased expression of SERTAD2 mRNA (PMID 21858171)
- [Piroxicam co-treated with Cisplatin] results in decreased expression of SESN1 mRNA (PMID 21858171)
- Cisplatin promotes the reaction [Piroxicam results in increased expression of SHCBP1 mRNA] (PMID 21858171)
- [Piroxicam co-treated with Cisplatin] results in increased expression of SINHCAF mRNA (PMID 21858171)
- Cisplatin inhibits the reaction [Piroxicam results in decreased expression of SIVA1 mRNA] (PMID 21858171)
- Cisplatin inhibits the reaction [Piroxicam results in increased expression of SLC16A1 mRNA] (PMID 21858171)
- Cisplatin affects the reaction [Piroxicam results in decreased expression of SLC25A12 mRNA] (PMID 21858171)
- Cisplatin inhibits the reaction [Piroxicam results in increased expression of SLC25A13 mRNA] (PMID 21858171)
- Cisplatin inhibits the reaction [Piroxicam results in decreased expression of SLC6A15 mRNA] (PMID 21858171)
- [Piroxicam co-treated with Cisplatin] results in increased expression of SLC6A8 mRNA (PMID 21858171)
- [Piroxicam co-treated with Cisplatin] results in decreased expression of SLIT2 mRNA (PMID 21858171)
- [Piroxicam co-treated with Cisplatin] results in increased expression of SNRPD1 mRNA (PMID 21858171)
- Cisplatin inhibits the reaction [Piroxicam results in decreased expression of SPCS2 mRNA] (PMID 21858171)
- Cisplatin inhibits the reaction [Piroxicam results in decreased expression of SQSTM1 mRNA] (PMID 21858171)
- Cisplatin inhibits the reaction [Piroxicam results in decreased expression of SRSF2 mRNA] (PMID 21858171)
- Cisplatin affects the reaction [Piroxicam results in decreased expression of SRSF3 mRNA] (PMID 21858171)
- Cisplatin affects the reaction [Piroxicam results in decreased expression of SSX2IP mRNA] (PMID 21858171)
- [Piroxicam co-treated with Cisplatin] results in decreased expression of STAT3 mRNA (PMID 21858171)
- [Piroxicam co-treated with Cisplatin] results in decreased expression of STC2 mRNA (PMID 21858171)
- [Piroxicam co-treated with Cisplatin] results in increased expression of STK39 mRNA (PMID 21858171)
- Cisplatin promotes the reaction [Piroxicam results in decreased expression of TERF2 mRNA] (PMID 21858171)
- [Piroxicam co-treated with Cisplatin] results in decreased expression of TIMM10 mRNA (PMID 21858171)
- [Piroxicam co-treated with Cisplatin] results in decreased expression of TIMM13 mRNA (PMID 21858171)
- Cisplatin inhibits the reaction [Piroxicam results in decreased expression of TIPIN mRNA] (PMID 21858171)
- Cisplatin inhibits the reaction [Piroxicam results in increased expression of TJP2 mRNA] (PMID 21858171)
- [Piroxicam co-treated with Cisplatin] results in decreased expression of TMEM43 mRNA (PMID 21858171)
- Cisplatin inhibits the reaction [Piroxicam results in increased expression of TMPO mRNA] (PMID 21858171)
- Piroxicam inhibits the reaction [Lipopolysaccharides results in increased expression of TNF protein] (PMID 10328874)
- Piroxicam promotes the reaction [Cisplatin results in increased expression of TP53 protein] (PMID 21858171)
- [Piroxicam co-treated with Cisplatin] results in increased expression of TRA2A mRNA (PMID 21858171)
- [Piroxicam co-treated with Cisplatin] results in decreased expression of TRAF3IP2 mRNA (PMID 21858171)
- Cisplatin inhibits the reaction [Piroxicam results in decreased expression of TRHDE mRNA] (PMID 21858171)
- [Piroxicam co-treated with Cisplatin] results in decreased expression of TRIM28 mRNA (PMID 21858171)
- [Piroxicam co-treated with Cisplatin] results in decreased expression of TSC22D1 mRNA (PMID 21858171)
- [Piroxicam co-treated with Cisplatin] results in increased expression of TTC3 mRNA (PMID 21858171)
- Cisplatin promotes the reaction [Piroxicam results in decreased expression of TTK mRNA] (PMID 21858171)
- Cisplatin inhibits the reaction [Piroxicam results in decreased expression of TXNDC9 mRNA] (PMID 21858171)
- Cisplatin inhibits the reaction [Piroxicam results in decreased expression of TXNIP mRNA] (PMID 21858171)
- Cisplatin inhibits the reaction [Piroxicam results in decreased expression of UBE2B mRNA] (PMID 21858171)
- Cisplatin affects the reaction [Piroxicam results in decreased expression of UBE2N mRNA] (PMID 21858171)
- Cisplatin inhibits the reaction [Piroxicam results in decreased expression of XPC mRNA] (PMID 21858171)
- [Piroxicam co-treated with Cisplatin] results in decreased expression of YBX3 mRNA (PMID 21858171)
- [Piroxicam co-treated with Cisplatin] results in increased expression of ZFP36L2 mRNA (PMID 21858171)
- [Piroxicam co-treated with Cisplatin] results in increased expression of ZMAT3 mRNA (PMID 21858171)
- [Piroxicam co-treated with Cisplatin] results in decreased expression of ZNF274 mRNA (PMID 21858171)

Effects on cell and tissue processes:
- Piroxicam inhibits the reaction [Cycloheximide results in increased apoptotic process], in Amnion, Epithelium, Cells, Cultured (PMID 10554762)
- Piroxicam inhibits the reaction [Dactinomycin results in increased apoptotic process], in Amnion, Epithelium, Cells, Cultured (PMID 10554762)
- Piroxicam inhibits the reaction [Staurosporine results in increased apoptotic process], in Amnion, Epithelium, Cells, Cultured (PMID 10554762)
- Piroxicam results in decreased cellular response to cisplatin, in A549 Cells (PMID 33785417)
- Piroxicam results in increased positive regulation of cell death, in Synovial Membrane, Fibroblasts, Cell Line (PMID 19192274)
- Piroxicam inhibits the reaction [[Mustard Gas results in increased prostaglandin biosynthetic process] which results in increased abundance of Dinoprostone], in Epidermis, Keratinocytes, Cell Line (PMID 31048000)
- Piroxicam inhibits the reaction [CRH results in increased vasodilation], in Skin (PMID 14602784)
